Padimate O (USP)
KEGG drug D05335
Also called: Arlatone UVB (TN)

[Properties]
* Formula: C17H27NO2
* Exact mass: 277.2042
* Mol weight: 277.40

[Efficacy]
* Ultraviolet screen

[Cross-references]
* CAS: 21245-02-3
* PubChem: 47207021
* LigandBox: D05335
* NIKKAJI: J13.349C
